B6 vitamer degradation in Schizosaccharomyces pombe (strain 972 / ATCC 24843) (Fission yeast)

Class: Cofactor degradation

Sub-pathway: pyridoxal from pyridoxine (dehydrogenase route)
Step 1 of 1: Pyridoxal reductase, gene plr1, UniProt O14295, EC 1.1.1.65
  pyridoxine + NADP(+) = pyridoxal + NADPH + H(+) [RHEA:16129] PMID:10438489, PMID:10705982
  Location: Cytoplasm
  Function: Catalyzes the reduction of pyridoxal (PL) with NADPH and oxidation of pyridoxine (PN) with NADP(+).
